Pathway: L-threonine degradation via propanoate pathway
Organism: Escherichia coli O157:H7

Class: Amino-acid degradation

Regulator: HTH-type transcriptional regulator TdcA, gene tdcA (Z4470), UniProt P0ACQ8
  Function: Transcriptional activator for the tdcABCDE operon.

Sub-pathway: propanoate from L-threonine
Step 1 of 4: L-threonine dehydratase catabolic TdcB, gene tdcB (Z4469), UniProt P0AGF8, EC 4.3.1.19, 4.3.1.17
  L-threonine = 2-oxobutanoate + NH4(+) [RHEA:22108]
  L-serine = pyruvate + NH4(+) [RHEA:19169]
  Cofactors: pyridoxal 5'-phosphate
  Regulation: Each protein molecule can bind up to four molecules of AMP, which act as an allosteric activator to the enzyme.
Step 4 of 4: Propionate kinase, gene tdcD (Z4467), UniProt Q8XAF1, EC 2.7.2.15
  propanoate + ATP = propanoyl phosphate + ADP [RHEA:23148]
  Cofactors: Mg(2+)
  Evidence for the pathway: by sequence model
